FLOT1
Type: protein
Organism: Homo sapiens
Identifier: O75955
Protein name: Flotillin-1

Curated causal relations that act on it:
SRC (Proto-oncogene tyrosine-protein kinase Src) up-regulates the activity of FLOT1 by phosphorylation at Tyr56 (NVKSEKVyTRHGVPI), Tyr149 (MGISVVSyTLKDIHD).
  Evidence (PMID 24983503; Homo sapiens, T-98G cell; done): Taken together, we conclude that mitochondrial c-Src phosphorylates flotillin-1 at Tyr56 and Tyr149, and that these phosphorylations are required for its interaction with CxII and the prevention of ROS production.